Scheme of the SL biosynthetic pathway in fungi, SL intermediates and proposed model for YpkA activation in A
The AGC Kinase YpkA Regulates Sphingolipids Biosynthesis and Physically Interacts With SakA MAP Kinase in Aspergillus fumigatus. João Henrique Tadini Marilhano Fabri, et al. Front Microbiol. 2018;9:3347. PMC6339957, F8

Scheme of the SL biosynthetic pathway in fungi, SL intermediates and proposed model for YpkA activation in A. fumigatus. Dashed arrow indicates genetic interaction between MpkA and YpkA while solid red arrow indicates genetic and physical interaction between SakA and YpkA. Dotted arrow indicates the predicted uninvestigated role of PkhA or Tor in phosphorylating YpkA. Arrowhead indicates the optimal consensus phosphoacceptor motif for yeast Ypk1 [-R-x-R-x-x-S/T] fully conserved and located at the N-terminal region (cytosolic side) of A. fumigatus OrmA (Afu4g13270), a predicted target of YpkA and SPT inhibitor (; ). SPT, serine palmitoyl transferase; MYR, myriocin; ABA, aureobasidin (blocks the synthesis of IPC from either PCer or OH-PCer); P, kinase activity over YpkA. For SL intermediates abbreviations see Figure . Blue boxes with red border indicate common intermediates of neutral and acidic GSL, while blue boxes with green and black borders indicate exclusive intermediates of neutral or acidic GSL, respectively. Green dotted line represents the two enzymes necessary for GlcCer and GalCer production, i.e., Sld8 (which desaturates Cer and OH-Cer in position 8 of the sphingosine backbone) and Smt1 (which methylates the Δ8 Cer and Δ8-OH-Cer in position 9 of the sphingosine backbone). ∗Not measured (Figure ): 3-keto DHS, 3-keto dihydrosphingosine; GalCer, galactosylceramide; GIPCs, glycosylinositol phosphorylceramide.
